RPC31 (SGD:S000005095)
Organism: Saccharomyces cerevisiae S288C
Type: Gene Ontology causal activity model

Annotated activities:
- RPC31 acts in transcription initiation at RNA polymerase III promoter [PMID 7835345]
- RPC31 acts in tRNA transcription by RNA polymerase III [PMID 2201900]
Other statements:
- RPC31 (contributes to DNA-directed RNA polymerase activity) [PMID 3905793]
- RPC31 (part of RNA polymerase III complex) [PMID 3905793]